MNXR183458: O-phospho-L-serine:thiocarboxylated [CysO sulfur-carrier protein] 2-amino-2-carboxyethyltransferase

Reaction: O-phospho-L-serine (MNXM1094062) + Thiocarboxyadenylated-ThiS-Proteins (MNXM730271) = C-terminal Gly-NH-CH(2)-C(O)S-L-Cys (MNXM147926) + phosphate (MNXM9)
Not balanced or not checked.
Compounds:
- O-phospho-L-serine (MNXM1094062; chebi:57524), C3H6NO6P, charge -2, SMILES [NH3+][C@@H](COP(=O)([O-])[O-])C(=O)[O-]
- Thiocarboxyadenylated-ThiS-Proteins (MNXM730271; seedM:cpd28259), C4H7N2O2S*, charge 0, SMILES [*][NH2+]CC(=O)NCC(=O)[S-]
- C-terminal Gly-NH-CH(2)-C(O)S-L-Cys (MNXM147926; chebi:90783), C7H12N3O4S*, charge 0, SMILES [*]NCC(=O)NCC(=O)SC[C@H]([NH3+])C(=O)[O-]
- phosphate (MNXM9; chebi:43474), HO4P, charge -2, SMILES [H]OP(=O)([O-])[O-]
EC numbers: 2.5.1.113 ([CysO sulfur-carrier protein]-thiocarboxylate-dependent cysteine synthase)

The same reaction in each source database:
- ModelSEED rxn40360 (O-phospho-L-serine:thiocarboxylated [CysO sulfur-carrier protein] 2-amino-2-carboxyethyltransferase): H+ + phosphoserine + Thiocarboxyadenylated-ThiS-Proteins = Phosphate + [CysO sulfur-carrier protein]-Gly-NH-CH2-C(O)-S-L-cysteine
